A human disease entry

This disease is Congenital mitral valve stenosis.
KEGG disease H02603
Category: Congenital malformation

Congenital mitral stenosis (MS) is a spectrum of defects that result in functional and anatomic obstruction of inflow into the left ventricle. Congenital MS classically has been divided into 4 anatomic types: typical, hypoplastic, supramitral ring, and parachute mitral valve. Clinically, the patients present mitral regurgitation, secondary pulmonary hypertension, lung disease and/or cardiac lesions.

Classification:
Human diseases in ICD-11 classification > 20 Developmental anomalies > Structural developmental anomalies primarily affecting one body system > Structural developmental anomalies of the circulatory system > Structural developmental anomaly of heart or great vessels > LA87  Congenital anomaly of an atrioventricular valve or atrioventricular septum

Cross-references:
ICD-11: LA87.11
MeSH: D008946

References:
Baird CW et al. Review of Congenital Mitral Valve Stenosis: Analysis, Repair Techniques and Outcomes. Cardiovasc Eng Technol 6:167-73 (2015) doi:10.1007/s13239-015-0223-0
Burbano NH. Congenital Mitral Stenosis. J Cardiothorac Vasc Anesth 34:2272-2273 (2020) doi:10.1053/j.jvca.2020.01.041
del Nido PJ and Baird C. Congenital mitral valve stenosis: anatomic variants and surgical reconstruction. Semin Thorac Cardiovasc Surg Pediatr Card Surg Annu 15:69-74 (2012) doi:10.1053/j.pcsu.2012.01.011
